Target: LRRC61
Organism: Homo sapiens
Identifier: Q9BV99
Protein name: Leucine-rich repeat-containing protein 61

Regulation collected from pathway and interaction resources:
- AR (Androgen receptor) regulates transcription of LRRC61 [HTRIdb; PMID 20610535]
- GATA3 (Trans-acting T-cell-specific transcription factor GATA-3) induces transcription of LRRC61 [HTRI, HTRIdb, DoRothEA confidence D; PMID 19559773]

Intercellular roles and location: intracellular